asterriquinone C1 (cpd32518) in ModelSEED biochemistry

formula C27H22N2O4, charge 0, mass 438.482; SMILES C=CC(C)(C)C1=Nc2ccccc2C1=c1c(O)c(O)c(=C2C=Nc3ccccc32)c(O)c1O; InChIKey GXTHMJMRARWDST-SSZLYDSASA-N

MetaCyc CPD-16845

Formed in:
- 2-hydroxy-6-(1H-indol-3-yl)-5-(3-methylbut-2-en-1-yl)-3-[2-(2-methylbut-3-en-2-yl)-1H-indol-3-yl]-1,4-benzoquinone => asterriquinone C1 (rxn44972)
- DMAPP + 3,6-dihydroxy-2,5-diindol-3'-yl-1,4-benzoquinone => PPi + asterriquinone C1 (rxn47014)